GNAI1: pathway-derived functional interactions
Reactome functional interaction network. Organism: Homo sapiens.

- GNAI1 acts on [activation, same complex, same reaction, shared input] ADCY1, ADCY4.
- GNAI1 acts on [activation, same complex, shared input] ESR1, STRN.
- GNAI1 acts on [activation, same reaction] MAPK3, RHOA.
- GNAI1 acts on [activation] AKT1, CDC42, GLI1, GRB2, KRAS, MAP3K7, MAPK1, MAPK14, MAPK8, NOS3, NRAS, PIK3C2G, PIK3CA, PIK3R1, PLCG1, RAC1, SHC1.
- GNAI1 acts on and is acted on by [activation] PTPN11.
- GNAI1 inhibits (-) [inhibition, same complex, shared input] GNAL.
- GNAI1 inhibits (-) [inhibition] ADCY10, BCAR1, CD247, CD3D, CD3E, CD3G, CD4, HLA-DRA, HLA-DRB1, PTK2, PXN, TRAV3, TRB.
- GNAI1 inhibits (-) and is acted on by [activation, inhibition, same complex, same reaction, shared input] GNB1, GNG2.
- GNAI1 inhibits (-) and is acted on by [activation, inhibition, same complex, shared input] CXCL12.
- GNAI1 inhibits (-) and is acted on by [activation, inhibition] BLK, FGR, FYN, HCK, LCK, LYN, YES1.
- GNAI1 is acted on by [activation, catalysis, same complex, shared input] RGS1, RGS10, RGS14, RGS16, RGS18, RGS6, RGS7.
- GNAI1 is acted on by [activation, inhibition, same complex, shared input] CXCR4, SRC.
- GNAI1 is acted on by [activation, inhibition] JAK2.
- GNAI1 is acted on by [activation, same complex, shared input] CXCR3, LPAR1, PF4, RGS19, RGS20, RGS4.
- GNAI1 is acted on by [activation, same complex] F2RL3.
- GNAI1 is acted on by [activation] AR, F2, F2R, FLJ00404, GNAQ, SMO.
- GNAI1 is acted on by [catalysis, same complex, shared input] RGS11, RGS12, RGS13, RGS17, RGS3, RGS5, RGS9.
- GNAI1 is acted on by [expression control] RAD21.
- GNAI1 is functionally linked, without direction, to [activation, inhibition, same complex, same reaction, shared input] ADCY2, ADCY3, ADCY5, ADCY6, ADCY7, ADCY8, ADCY9.
- GNAI1 is functionally linked, without direction, to [activation, inhibition, same complex] GNAS.
- GNAI1 is functionally linked, without direction, to [activation, inhibition] HRAS.
- GNAI1 is functionally linked, without direction, to [same complex, shared input] ACKR3, ADORA1, ADORA3, ADRA2A, ADRA2B, ADRA2C, AGT, AGTR2, ANXA1, APLN, APLNR, APP, BDKRB1, BDKRB2, C3, C3AR1, C5, C5AR1, CASR, CCL1, CCL13, CCL16, CCL19, CCL20, CCL21, CCL23, CCL25, CCL27, CCL28, CCL4, CCL5, CCR1, CCR10, CCR2, CCR3, CCR4, CCR5, CCR6, CCR7, CCR8, CCR9, CHRM2, CHRM4, CNR1, CNR2, CORT, CX3CL1, CX3CR1, CXCL1, CXCL10, CXCL11, CXCL13, CXCL16, CXCL2, CXCL3, CXCL5, CXCL6, CXCL8, CXCL9, CXCR1, CXCR2, CXCR5, CXCR6, DRD2, DRD3, DRD4, EDN1, EDNRB, EGF, EGFR, FPR1, FPR2, FPR3, GAB1, GABBR1, GABBR2, GAL, GALR1, GALR2, GALR3, GNAI3, GNB2, GNB3, GNB4, GNG10, GNG11, GNG12, GNG3, GNG4, GNG5, GNG7, GNG8, GNGT1, GNGT2, GPER1, GPR17, GPR18, GPR183, GPR31, GPR37, GPR37L1, GRM2, GRM3, GRM4, GRM6, GRM7, GRM8, HCAR1, HCAR2, HCAR3, HEBP1, HRH4, HTR1A, HTR1B, HTR1D, HTR1E, HTR1F, HTR5A, INSL5, KNG1, LPAR2, LPAR3, LPAR5, MCHR1, MCHR2, MT-RNR2, MTNR1A, MTNR1B, NMS, NMU, NMUR1, NMUR2, NPB, NPBWR1, NPBWR2, NPW, NPY, NPY1R, NPY2R, NPY4R, NPY5R, OPRD1, OPRK1, OPRL1, OPRM1, OXER1, OXGR1, P2RY12, P2RY13, P2RY14.
- GNAI1 is functionally linked, without direction, to [same complex, shared input] P2RY4, PDYN, PENK, PMCH, PNOC, POMC, PPBP, PPY, PSAP, PTGDR2, PTGER3, PYY, RASA1, RGS21, RGS8, RLN3, RXFP3, RXFP4, S1PR1, S1PR2, S1PR3, S1PR4, S1PR5, SAA1, SST, SSTR1, SSTR2, SSTR3, SSTR4, SSTR5, SUCNR1, TAS1R1, TAS1R2, TAS1R3, TAS2R1, TAS2R10, TAS2R13, TAS2R14, TAS2R16, TAS2R19, TAS2R20, TAS2R3, TAS2R30, TAS2R31, TAS2R38, TAS2R39, TAS2R4, TAS2R40, TAS2R41, TAS2R42, TAS2R43, TAS2R45, TAS2R46, TAS2R5, TAS2R50, TAS2R60, TAS2R7, TAS2R8, TAS2R9.
- GNAI1 is functionally linked, without direction, to [same complex] PAQR5.
- GNAI1 is functionally linked, without direction, to [same reaction] FLT1, GNAZ, PDGFB, PDGFRB, VEGFA.
- GNAI1 is inhibited by (-) [inhibition] GPSM1, GPSM2, GPSM3.